Reaction: L-glutamine + Acyl-CoA = CoA + an N(2)-acyl-L-glutamine
Not balanced or not checked.
Compounds:
- L-glutamine (MNXM37; chebi:58359), C5H10N2O3, charge 0, SMILES NC(=O)CC[C@H]([NH3+])C(=O)[O-]
- Acyl-CoA (MNXM729259; keggC:C00040), C22H35N7O17P3S*, charge 0, SMILES [*]C(=O)SCCNC(=O)CCNC(=O)[C@H](O)C(C)(C)COP(=O)(O)OP(=O)(O)OC[C@H]1O[C@@H](N2C=NC3=C2N=CN=C3N)[C@H](O)[C@@H]1OP(=O)(O)O
- CoA (MNXM727276; chebi:57287), C21H32N7O16P3S, charge -4, SMILES CC(C)(COP(=O)([O-])OP(=O)([O-])OC[C@H]1O[C@@H](N2C=NC3=C2N=CN=C3N)[C@H](O)[C@@H]1OP(=O)([O-])[O-])[C@@H](O)C(=O)NCCC(=O)NCCS
- an N(2)-acyl-L-glutamine (MNXM8913; chebi:87584), C6H8N2O4*, charge -1, SMILES [*]C(=O)N[C@@H](CCC(N)=O)C(=O)[O-]

The same reaction in each source database:
- KEGG: Acyl-CoA + L-Glutamine <=> CoA + N-Acyl-L-glutamine

Names: acyl-CoA:L-glutamine N-acyltransferase; glutamine N-acyltransferase
EC numbers: 2.3.1.68 (glutamine N-acyltransferase)
Source identifiers: KEGG R00577
MetaNetX MNXR146976
